Organism: Homo sapiens
Assembly: Heterotetramer

Components:
1. RARA (Retinoic acid receptor alpha, UniProt P10276), 2 copies
2. NCOA1 (Nuclear receptor coactivator 1, UniProt Q15788), 2 copies

Ligands: all-trans-retinoic acid (CHEBI:15367)
PDB structures: 4dqm, 3kmr
Evidence: physical interaction evidence used in manual assertion (ECO:0000353); intact:EBI-15860502
References: PMID 20543827, PMID 22642567

Complex: RARalpha-NCOA1 activated retinoic acid receptor complex
Complex Portal accession: CPX-525
Also called: NR1B1-NCOA1 complex; RAR-SRC1 complex; RARA-NCOA1 activated retinoic acid receptor complex

Member of the nuclear receptor (NR) family of ligand-regulated transcription factor complexes controlling the expression of numerous genes with a role in cellular differentiation, proliferation and apoptosis. The all-trans retinoic acid receptor (RARA) is an important member of the nuclear receptor family because it forms heterodimers with many other receptors, including 9-cis retinoic acid receptors (retinoid X receptor, RXRs). Like other NRs, RARA contains DNA-binding and ligand-binding domains (DBD, LBD). In the absence of agonist, the complex recruits the corepressor proteins NCoR or SMRT and associated factors such as histone deacetylases or DNA-methyl transferases that may lead to an inactive condensed chromatin structure, preventing transcription. Upon ligand binding, RARs undergo a conformational change that results in the release of corepressors and transcriptional coactivators, such as NCOA1, are recruited to the LBD which activates transcription.

Properties: Coactivator NCOA1 contains an LXXLL motif (where X is any amino acid) which forms strong ligand-dependent interactions with members of the retinoic acid receptor superfamily of proteins.

Gene Ontology: RNA polymerase II regulatory region sequence-specific DNA binding (GO:0000977); transcription regulator complex (GO:0005667); retinoic acid binding (GO:0001972); positive regulation of transcription from RNA polymerase II promoter (GO:0045944); nuclear receptor activity (GO:0004879); retinoic acid-responsive element binding (GO:0044323)